Reaction: Reduced glutathione + Ethacrynic acid <-> Ethacrynic acid glutathione conjugate (SABIO-RK)

Homo sapiens: glutathione transferase (EC 2.5.1.18), GSTP1 (P09211). Source: Naturally occurring Phe151Leu substitution near a conserved folding module lowers stability of glutathione transferase P1-1 (PMID 12818186).
  Reduced glutathione + Ethacrynic acid => Ethacrynic acid glutathione conjugate; tissue blood
  Ethacrynic acid + Reduced glutathione => Ethacrynic acid glutathione conjugate; tissue blood
Homo sapiens: glutathione transferase (EC 2.5.1.18), GSTP1 (P09211). Source: Structure-Activity Relationships and Thermal Stability of Human Glutathione Transferase P1-1 Governd by the H-site Residue 105 (PMID 9600848).
  Reduced glutathione + Ethacrynic acid => Ethacrynic acid glutathione conjugate
  Ethacrynic acid + Reduced glutathione => Ethacrynic acid glutathione conjugate
  values for mutant Ala105, pH 6.5, 30.0 °C: Km(Ethacrynic acid) 8.1e-05 M, kcat(Ethacrynic acid) 4.9 s^-1, kcat/Km(Ethacrynic acid) 6.09e+04 M^-1 s^-1
  values for mutant Val105, pH 6.5, 30.0 °C: Km(Ethacrynic acid) 6e-05 M, kcat(Ethacrynic acid) 3.3 s^-1, kcat/Km(Ethacrynic acid) 5.46e+04 M^-1 s^-1
  values for mutant Ile105, pH 6.5, 30.0 °C: Km(Ethacrynic acid) 2.9e-05 M, kcat(Ethacrynic acid) 1.3 s^-1, kcat/Km(Ethacrynic acid) 4.55e+04 M^-1 s^-1
  values for mutant Trp105, pH 6.5, 30.0 °C: Km(Ethacrynic acid) 3.1e-05 M, kcat(Ethacrynic acid) 0.97 s^-1, kcat/Km(Ethacrynic acid) 3.1e+04 M^-1 s^-1